EAF1 (SGD:S000002767)
GO-CAM causal activity model. Organism: Saccharomyces cerevisiae S288C.

Annotated activities:
- EAF1 acts in protein localization to nuclear inner membrane (input PAH1) [PMID 38961766]
- EAF1 has no recorded molecular function [GO_REF:0000015]
- EAF1 acts in protein-containing complex assembly [PMID 18212047]
- EAF1 acts in DNA repair [PMID 16135807]
Other statements:
- EAF1 (part of NuA4 histone acetyltransferase complex) [PMID 15353583]